NADPH oxidase inhibition targets deleterious microglial activation
NADPH oxidase as a therapeutic target in Alzheimer's disease. Michelle L Block. BMC Neurosci. 2008;9(Suppl 2):S8-S8. PMC2604892, F2

NADPH oxidase inhibition targets deleterious microglial activation. Increasing evidence points to NADPH oxidase (also called phagocytic oxidase (PHOX)) as a critical mechanism of microglia-mediated neuron damage. Traditional anti-inflammatory approaches focus on specific downstream targets, such as prostaglandin E2 (PGE2). However, targeting NADPH oxidase inhibits the global pro-inflammatory response further upstream in the process of neurotoxic microglial activation and is able to inhibit a broad spectrum of cytokines, nitric oxide, and reactive oxygen species to confer neuroprotection. At present, small molecules, peptides, anti-inflammatory cytokines, and an antibiotic have been identified that inhibit microglial NADPH oxidase and are neuroprotective. Further research is warranted to discover the mechanisms through which these seemingly diverse compounds work and to identify more specific inhibitors of this key neurotoxic pathway. This figure is modified from Zhang et al. []. IL, interleukin; TNF, tumor necrosis factor.
